Reaction: N-acetyl-D-glucosamine + N-acetyl-D-muramate = N-acetyl-beta-D-glucosaminyl-(1 -> 4)-N-acetyl-beta-D-muramate + H2O
Mass and charge balanced.
Compounds:
- N-acetyl-D-glucosamine (MNXM1105935; chebi:506227), C8H15NO6, charge 0, SMILES CC(=O)N[C@H]1C(O)O[C@H](CO)[C@@H](O)[C@@H]1O
- N-acetyl-D-muramate (MNXM732758; chebi:28881), C11H18NO8, charge -1, SMILES CC(=O)N[C@H]1C(O)O[C@H](CO)[C@@H](O)[C@@H]1O[C@H](C)C(=O)[O-]
- N-acetyl-beta-D-glucosaminyl-(1 -> 4)-N-acetyl-beta-D-muramate (MNXM1132330; metacycM:CPD-23334), C19H31N2O13, charge -1, SMILES CC(=O)N[C@H]1[C@H](O[C@H]2[C@H](O[C@H](C)C(=O)[O-])[C@@H](NC(C)=O)C(O)O[C@@H]2CO)O[C@H](CO)[C@@H](O)[C@@H]1O
- H2O (WATER; mnx:WATER), H2O, charge 0, SMILES [H]O[H]

The same reaction in each source database:
- MetaCyc: N-acetyl-beta-D-glucosaminyl-(1 -> 4)-N-acetyl-beta-D-muramate + H2O => N-acetyl-D-glucosamine + N-acetyl-D-muramate

Names: beta-N-acetylhexosaminidase
EC numbers: 3.2.1.52 (beta-N-acetylhexosaminidase)
Source identifiers: MetaCyc RXN-21432
MetaNetX MNXR193125
